Pseudomonas aeruginosa UCBPP-PA14 (BioModels MODEL2106110001): Transport (part 1 of 2)
Organism: Pseudomonas aeruginosa UCBPP-PA14
238 reactions and 272 genes.

reaction | equation | compartment | EC | gene rule | PMID
rxn05570: gamma-butyrobetaine transport in via ABC system | H2O [cytosol] + ATP [cytosol] + gamma-butyrobetaine [extracellular] → ADP [cytosol] + Phosphate [cytosol] + H+ [cytosol] + gamma-butyrobetaine [cytosol] | several | - | PA14_13580 or (PA14_71000 and PA14_13590) or (PA14_71020 and PA14_71030) or PA14_13600 or PA14_13580 or (PA14_71000 and PA14_13590) or (PA14_71020 and PA14_71030) or (PA14_13600 and PA14_13610) | -
rxn05159: Choline transport via ABC system | H2O [cytosol] + ATP [cytosol] + Choline [extracellular] → ADP [cytosol] + Phosphate [cytosol] + H+ [cytosol] + Choline [cytosol] | several | - | PA14_13580 or (PA14_71000 and PA14_13590) or (PA14_71020 and PA14_71030) or PA14_13600 or (PA14_13580 and PA14_13590 and PA14_13600 and PA14_13610) | -
rxn09692: choline transport via proton symport | H+ [extracellular] + Choline [extracellular] ⇌ H+ [cytosol] + Choline [cytosol] | several | - | betT or betT1 or PA14_12990 | -
rxn05180: L-carnitine transport via ABC system | H2O [cytosol] + ATP [cytosol] + Carnitine [extracellular] → ADP [cytosol] + Phosphate [cytosol] + H+ [cytosol] + Carnitine [cytosol] | several | - | PA14_13580 or (PA14_71000 and PA14_13590) or (PA14_71020 and PA14_71030) or PA14_13600 or (PA14_13580 and PA14_13590 and PA14_13600 and PA14_13610) | -
rxn08262: Carnitine transporter | H+ [extracellular] + Carnitine [extracellular] ⇌ H+ [cytosol] + Carnitine [cytosol] | several | - | betT | -
rxn10073: proline betaine transport in via ABC system | H2O [cytosol] + ATP [cytosol] + Stachydrine [extracellular] → ADP [cytosol] + Phosphate [cytosol] + H+ [cytosol] + Stachydrine [cytosol] | several | - | PA14_13580 or (PA14_71000 and PA14_13590) or (PA14_71020 and PA14_71030) or PA14_13600 or (PA14_13580 and PA14_13590 and PA14_13600 and PA14_13610) | -
rxn05175: Spermidine transport via ABC system | H2O [cytosol] + ATP [cytosol] + Spermidine [extracellular] → ADP [cytosol] + Phosphate [cytosol] + H+ [cytosol] + Spermidine [cytosol] | several | 3.6.3.31 | (PA14_21910 and PA14_21930 and PA14_21920 and PA14_21960) or (PA14_04250 and PA14_04240 and PA14_04230 and PA14_04220) or (PA14_07860 and PA14_07890 and PA14_07900 and PA14_07870 and PA14_07850) or (potA and potB and potC and potD) or (spuD and spuE and spuF and spuG and spuH) | -
rxn05619: molybdate transport via ABC system | H2O [cytosol] + ATP [cytosol] + Molybdate [extracellular] → ADP [cytosol] + Phosphate [cytosol] + H+ [cytosol] + Molybdate [cytosol] | several | 3.6.3.29 | (cysW and cysA and cysT) or (modB and modC and modA) | -
rxn05163: Putrescine transport via ABC system | H2O [cytosol] + ATP [cytosol] + Putrescine [extracellular] → ADP [cytosol] + Phosphate [cytosol] + H+ [cytosol] + Putrescine [cytosol] | several | 3.6.3.31 | (PA14_04250 and PA14_04240 and PA14_04230 and PA14_04220) or (PA14_21910 and PA14_21930 and PA14_21920 and PA14_21960) or (potA and potB and potC and potD) or (PA14_07860 and PA14_07890 and PA14_07900 and PA14_07870 and PA14_07850) or (spuD and spuE and spuF and spuG and spuH) | -
rxn10182: putrescine/ornithine antiporter | Ornithine [cytosol] + Putrescine [extracellular] ⇌ Ornithine [extracellular] + Putrescine [cytosol] | several | - | PA14_41010 | -
rxn05156: Ornithine transport via ABC system | H2O [cytosol] + ATP [cytosol] + Ornithine [extracellular] → ADP [cytosol] + Phosphate [cytosol] + Ornithine [cytosol] + H+ [cytosol] | several | 3.6.3.21 | (hisJ and hisQ and hisM and hisP) or (PA14_68070 and PA14_68080 and PA14_68090 and PA14_68060) or (aotJ and aotM and aotP and aotQ) | -
rxn10131: arginine/ornithine antiporter | L-Arginine [extracellular] + Ornithine [cytosol] ⇌ L-Arginine [cytosol] + Ornithine [extracellular] | several | - | arcD | -
rxn13809: Arginine:Agmatine antiporter | L-Arginine [extracellular] + Agmatine [cytosol] ⇌ L-Arginine [cytosol] + Agmatine [extracellular] | several | - | PA14_41010 | -
rxn10158: Fumarate transport via proton symport (3 H) | 3 H+ [extracellular] + Fumarate [extracellular] ⇌ 3 H+ [cytosol] + Fumarate [cytosol] | several | - | (dctM and dctP and dctQ) or (PA14_68290 and PA14_68260 and PA14_68280) | -
rJB00240: Sodium-fumarate symporter (dctA and dctPQM) | Fumarate [extracellular] + Na+ [extracellular] ⇌ Fumarate [cytosol] + Na+ [cytosol] | several | - | (dctP and dctQ and dctM) or (PA14_68290 and PA14_68280 and PA14_68260) | -
rxn05561: Fumarate reversible transport via symport | H+ [extracellular] + Fumarate [extracellular] ⇌ H+ [cytosol] + Fumarate [cytosol] | several | 2.A.56.-.- | dctA or dctA | -
rxn05603: D-malate transport in via proton symport | H+ [extracellular] + D-Malate [extracellular] ⇌ H+ [cytosol] + D-Malate [cytosol] | several | - | (dctM and dctP and dctQ) or dctA or (PA14_68290 and PA14_68260 and PA14_68280) or dctA | -
rxn05154: L-arginine transport via ABC system | H2O [cytosol] + ATP [cytosol] + L-Arginine [extracellular] → ADP [cytosol] + Phosphate [cytosol] + L-Arginine [cytosol] + H+ [cytosol] | several | 3.6.3.21 | (aotJ and aotM and aotP and aotQ) or (hisJ and hisQ and hisM and hisP) or (PA14_68060 and PA14_68070 and PA14_68080 and PA14_68090) | -
rxn05161: L-leucine transport via ABC system | H2O [cytosol] + ATP [cytosol] + L-Leucine [extracellular] → ADP [cytosol] + Phosphate [cytosol] + H+ [cytosol] + L-Leucine [cytosol] | several | 3.6.3.22 | (braC and braD and braE and braF and braG) or (livF and braF and braD and PA14_64900 and braE) | -
rxn05240: LEUt4 | L-Leucine [extracellular] + Na+ [extracellular] ⇌ L-Leucine [cytosol] + Na+ [cytosol] | several | - | braB | -
rxn05243: L leucine reversible transport via proton symport | H+ [extracellular] + L-Leucine [extracellular] ⇌ H+ [cytosol] + L-Leucine [cytosol] | several | - | braZ | -
rxn05168: L-valine transport via ABC system | H2O [cytosol] + ATP [cytosol] + L-Valine [extracellular] → ADP [cytosol] + Phosphate [cytosol] + H+ [cytosol] + L-Valine [cytosol] | several | 3.6.3.22 | (braC and braD and braE and braF and braG) or (livF and braF and braD and PA14_64900 and braE) | -
rxn05242: VALt4 | L-Valine [extracellular] + Na+ [extracellular] ⇌ L-Valine [cytosol] + Na+ [cytosol] | several | - | braB | -
rxn05155: GLNabc | H2O [cytosol] + ATP [cytosol] + L-Glutamine [extracellular] → ADP [cytosol] + Phosphate [cytosol] + L-Glutamine [cytosol] + H+ [cytosol] | several | 7.4.2.1 | (gltL and gltK and gltJ and ybeJ) or (PA14_67030 and PA14_67040 and PA14_67050) | -
rxn05201: Hypoxanthine reversible transport via proton symport | H+ [extracellular] + HYXN [extracellular] ⇌ H+ [cytosol] + HYXN [cytosol] | several | - | ygfU or yicE or uraA or yieG or PA14_44800 | -
rxn05512: butanesulfonate transport via ABC system | H2O [cytosol] + ATP [cytosol] + butanesulfonate [extracellular] → ADP [cytosol] + Phosphate [cytosol] + H+ [cytosol] + butanesulfonate [cytosol] | several | - | (atsC and atsB) or (PA14_34770 and PA14_34780 and PA14_34790) or (ssuB and ssuC and ssuA) or (ssuC and ssuB) | -
rxn05164: L-histidine transport via ABC system | H2O [cytosol] + ATP [cytosol] + L-Histidine [extracellular] → ADP [cytosol] + Phosphate [cytosol] + H+ [cytosol] + L-Histidine [cytosol] | several | 3.6.3.21 | (hisJ and hisM and yfeH and hisQ) or (PA14_68070 and PA14_68080 and PA14_68090 and PA14_68060) | -
rxn05299: L histidine reversible transport via proton symport | H+ [extracellular] + L-Histidine [extracellular] ⇌ H+ [cytosol] + L-Histidine [cytosol] | several | - | hutT | -
rxn13828: fatty-acid--CoA ligase (n-C14:0) transport | ATP [cytosol] + CoA [cytosol] + Myristic acid [extracellular] → PPi [cytosol] + AMP [cytosol] + Myristoyl-CoA [cytosol] | several | - | (fadD1 and ompP1) or (fadD1 and PA14_60730) or (fadD2 and PA14_60730) or (fadD2 and ompP1) | -
rxn13829: fatty-acid--CoA ligase (hexadecanoate) transport | ATP [cytosol] + CoA [cytosol] + Palmitate [extracellular] → PPi [cytosol] + AMP [cytosol] + Palmitoyl-CoA [cytosol] | several | - | (fadD1 and ompP1) or (fadD2 and ompP1) or (fadD1 and PA14_60730) or (fadD2 and PA14_60730) | -
rxn13892: phosphonate transport via ABC system | H2O [cytosol] + ATP [cytosol] + Phosphonate [extracellular] → ADP [cytosol] + Phosphate [cytosol] + H+ [cytosol] + Phosphonate [cytosol] | several | 3.6.3.28, 7.3.2.2 | (PA14_21160 and PA14_21175 and PA14_21150 and PA14_21140) or (phnK and phnL) or (phnC and phnD and phnE) | -
rxn10344: Lead (Pb+2) ABC transporter | H2O [cytosol] + ATP [cytosol] + Pb [cytosol] → ADP [cytosol] + Phosphate [cytosol] + H+ [cytosol] + Pb [extracellular] | several | - | cadA or PA14_13170 | -
rxn10343: Mercury (Hg+2) ABC transporter | H2O [cytosol] + ATP [cytosol] + Hg2+ [cytosol] → ADP [cytosol] + Phosphate [cytosol] + H+ [cytosol] + Hg2+ [extracellular] | several | - | cadA or PA14_13170 | -
rxn05206: Potassium uptake | K+ [extracellular] ⇌ K+ [cytosol] | several | 1.A.1.-.- | PA14_65040 or PA14_67630 or PA14_46240 or PA14_16030 or ycgO | -
rxn05165: L-proline transport via ABC system | H2O [cytosol] + ATP [cytosol] + L-Proline [extracellular] → ADP [cytosol] + Phosphate [cytosol] + H+ [cytosol] + L-Proline [cytosol] | several | 3.6.3.22 | (proV and proW and proX and hutT) or (PA14_13580 and PA14_13590 and PA14_13600) | -
rxn05221: Na+/Proline-L symporter | L-Proline [extracellular] + Na+ [extracellular] ⇌ L-Proline [cytosol] + Na+ [cytosol] | several | - | putP | -
rxn05181: Glycine betaine transport via ABC system | H2O [cytosol] + ATP [cytosol] + BET [extracellular] → ADP [cytosol] + Phosphate [cytosol] + H+ [cytosol] + BET [cytosol] | several | 3.A.1.12.- | (proX and proW and proV) or (PA14_13580 and PA14_13590 and PA14_13600 and PA14_13610) or (PA14_71000 and PA14_71020 and PA14_71030) | -
rxn10978: orotate efflux via proton symport | H+ [extracellular] + Orotate [extracellular] ⇌ H+ [cytosol] + Orotate [cytosol] | several | - | (PA14_68290 and PA14_68260 and PA14_68280) or (dctM and dctP and dctQ) or dctA or dctA | -
rxn13831: iron (II) transport via ABC system | H2O [cytosol] + ATP [cytosol] + Fe2+ [extracellular] → ADP [cytosol] + Phosphate [cytosol] + Fe2+ [cytosol] + H+ [cytosol] | several | - | (fbpA and PA14_18600 and PA14_68890) or (hitA and hitB) | -
rxn10963: Iron  II  transport | Fe2+ [extracellular] ⇌ Fe2+ [cytosol] | several | - | PA14_56680 | -
rxn05651: sulfate transport in via proton symport | Sulfate [extracellular] + H+ [extracellular] → Sulfate [cytosol] + H+ [cytosol] | several | 2.A.53.-.- | ychM | -
rxn05564: 4 aminobutyrate reversible transport in via proton symport | H+ [extracellular] + GABA [extracellular] ⇌ H+ [cytosol] + GABA [cytosol] | several | - | gabP or PA14_54040 or aroP1 or aroP2 | -
rxn12432: malonate transport | Malonate [extracellular] + Na+ [extracellular] ⇌ Malonate [cytosol] + Na+ [cytosol] | several | - | mdcL and mcdM | -
rxn05176: TSULabc | H2O [cytosol] + ATP [cytosol] + H2S2O3 [extracellular] ⇌ ADP [cytosol] + Phosphate [cytosol] + H+ [cytosol] + H2S2O3 [cytosol] | several | 3.6.3.25 | cysT and cysW and cysA | -
rxn05153: Sulfate transport via ABC system | H2O [cytosol] + ATP [cytosol] + Sulfate [extracellular] → ADP [cytosol] + Phosphate [cytosol] + Sulfate [cytosol] + H+ [cytosol] | several | 3.6.3.25 | sbp and cysT and cysW and cysA | -
rxn05237: L-cysteine transport via ABC system | H2O [cytosol] + ATP [cytosol] + L-Cysteine [extracellular] → ADP [cytosol] + Phosphate [cytosol] + H+ [cytosol] + L-Cysteine [cytosol] | several | 3.6.3.21 | (yecS and fliY) or (PA14_36200 and gltJ and glnP) | -
rxn11080: L-cystine transport via ABC system | ATP [cytosol] + L-Cystine [extracellular] + H2O [cytosol] → ADP [cytosol] + Phosphate [cytosol] + L-Cystine [cytosol] + H+ [cytosol] | several | 3.A.1.3.- | (yecS and fliY) or (PA14_36200 and gltJ and glnP) | -
rxn09657: Thiamine transport in via proton symport | H+ [extracellular] + Thiamin [extracellular] ⇌ H+ [cytosol] + Thiamin [cytosol] | several | - | codB or PA14_05790 or PA14_06230 or PA14_46100 or codB | -
rxn05202: Xanthine transport in via proton symport | H+ [extracellular] + XAN [extracellular] ⇌ H+ [cytosol] + XAN [cytosol] | several | 2.A.40.-.- | codB or PA14_06230 or codB or PA14_44800 or PA14_46100 or PA14_02070 or yicE or PA14_26050 or PA14_05790 or uraA or ygfU or yieG | -
rxn05682: allantoin transport in/out via proton symport | H+ [extracellular] + Allantoin [extracellular] ⇌ H+ [cytosol] + Allantoin [cytosol] | several | - | PA14_05790 or PA14_46100 or codB or PA14_06230 or codB | -
rxn05312: Phosphate reversible transport via symport | Phosphate [extracellular] + H+ [extracellular] ⇌ Phosphate [cytosol] + H+ [cytosol] | several | 2.A.20.-.- | PA14_05870 or PA14_68780 or pitA | -
rxn05527: cytosine transport in via proton symport | H+ [extracellular] + Cytosine [extracellular] ⇌ H+ [cytosol] + Cytosine [cytosol] | several | - | PA14_06230 or PA14_46100 or codB or codB or PA14_05790 | -
rxn05318: Adenosine transport in via proton symport | H+ [extracellular] + Adenosine [extracellular] ⇌ H+ [cytosol] + Adenosine [cytosol] | several | - | PA14_06230 or PA14_05790 or codB or PA14_46100 | -
rxn05198: Cytidine transport in via proton symport | H+ [extracellular] + Cytidine [extracellular] ⇌ H+ [cytosol] + Cytidine [cytosol] | several | - | PA14_06230 or PA14_05790 or codB or PA14_46100 | -
rxn05317: Deoxyadenosine transport in via proton symport | H+ [extracellular] + Deoxyadenosine [extracellular] ⇌ H+ [cytosol] + Deoxyadenosine [cytosol] | several | - | PA14_06230 or PA14_05790 or codB or PA14_46100 | -
rxn05205: Deoxycytidine transport in via proton symport | H+ [extracellular] + Deoxycytidine [extracellular] ⇌ H+ [cytosol] + Deoxycytidine [cytosol] | several | - | PA14_06230 or PA14_05790 or codB or PA14_46100 | -
rxn05316: Inosine transport in via proton symport | H+ [extracellular] + Inosine [extracellular] ⇌ H+ [cytosol] + Inosine [cytosol] | several | - | PA14_06230 or PA14_05790 or codB or PA14_46100 | -
rxn05200: Thymidine transport in via proton symport | H+ [extracellular] + Thymidine [extracellular] ⇌ H+ [cytosol] + Thymidine [cytosol] | several | - | PA14_06230 or PA14_05790 or codB or PA14_46100 | -
rxn05199: Uridine transport in via proton symport | H+ [extracellular] + Uridine [extracellular] ⇌ H+ [cytosol] + Uridine [cytosol] | several | - | PA14_06230 or PA14_05790 or codB or PA14_46100 | -
rxn09688: deoxyguanosine transport in via proton symport | H+ [extracellular] + Deoxyguanosine [extracellular] → H+ [cytosol] + Deoxyguanosine [cytosol] | several | - | PA14_06230 or PA14_46100 or codB | -
rxn09687: deoxyinosine transport in via proton symport | H+ [extracellular] + Deoxyinosine [extracellular] → H+ [cytosol] + Deoxyinosine [cytosol] | several | - | PA14_06230 or PA14_46100 or codB | -
rxn09685: deoxyuridine transport in via proton symport | H+ [extracellular] + Deoxyuridine [extracellular] → H+ [cytosol] + Deoxyuridine [cytosol] | several | - | PA14_06230 or PA14_46100 or codB | -
rxn05663: L tryptophan reversible transport via proton symport | L-Tryptophan [extracellular] + H+ [extracellular] ⇌ L-Tryptophan [cytosol] + H+ [cytosol] | several | 2.A.3.1.- | aroP2 or aroP1 or mtr | -
rxn12562: Itaconate transporter | 2 H+ [extracellular] + Itaconate [extracellular] ⇌ 2 H+ [cytosol] + Itaconate [cytosol] | several | - | dctP and dctQ and dctM | -
rJB00237: Sodium-citraconate symporter (dctA and dctPQM) | Na+ [extracellular] + Citraconate [extracellular] ⇌ Na+ [cytosol] + Citraconate [cytosol] | several | - | (dctP and dctQ and dctM) or (PA14_68290 and PA14_68280 and PA14_68260) | -
rxn05207: Sodium-malate symporter (dctA and dctPQM) | L-Malate [extracellular] + Na+ [extracellular] ⇌ L-Malate [cytosol] + Na+ [cytosol] | several | - | (dctP and dctQ and dctM) or (PA14_68290 and PA14_68280 and PA14_68260) | -
rxn05605: L malate reversible transport via proton symport | H+ [extracellular] + L-Malate [extracellular] ⇌ H+ [cytosol] + L-Malate [cytosol] | several | 2.A.56.-.- | gltP or dctA or dctA | -
rJB00238: Sodium-succinate symporter (dctA and dctPQM) | Succinate [extracellular] + Na+ [extracellular] ⇌ Succinate [cytosol] + Na+ [cytosol] | several | - | (dctP and dctQ and dctM) or (PA14_68290 and PA14_68280 and PA14_68260) | -
rxn10154: succinate transport via proton symport (2 H) | Succinate [extracellular] + 2 H+ [extracellular] ⇌ Succinate [cytosol] + 2 H+ [cytosol] | several | - | dctA or dctA | -
rxn05654: Succinate transport via proton symport | Succinate [extracellular] + H+ [extracellular] ⇌ Succinate [cytosol] + H+ [cytosol] | several | 2.A.56.-.- | gltP or dctA or dctA | -
rxn05179: L-isoleucine transport via ABC system | H2O [cytosol] + ATP [cytosol] + L-Isoleucine [extracellular] → ADP [cytosol] + Phosphate [cytosol] + H+ [cytosol] + L-Isoleucine [cytosol] | several | 3.6.3.22 | (braG and braF and braE and braD) or (braF and braD and braE and livF) | -
rxn05241: ILEt4 | L-Isoleucine [extracellular] + Na+ [extracellular] ⇌ L-Isoleucine [cytosol] + Na+ [cytosol] | several | - | braB | -
rxn05244: L isoleucine reversible transport via proton symport | H+ [extracellular] + L-Isoleucine [extracellular] ⇌ H+ [cytosol] + L-Isoleucine [cytosol] | several | - | braZ | -
rxn13794: 4-Aminobutyrate transport via ABC system | H2O [cytosol] + ATP [cytosol] + GABA [extracellular] → ADP [cytosol] + Phosphate [cytosol] + H+ [cytosol] + GABA [cytosol] | several | - | braC and braD and braE and braF and braG | -
rxn10170: L-alanine transport via ABC system | H2O [cytosol] + ATP [cytosol] + L-Alanine [extracellular] → ADP [cytosol] + Phosphate [cytosol] + L-Alanine [cytosol] + H+ [cytosol] | several | 3.6.3.22 | braC and braD and braE and braF and braG | -
rxn05215: ALAt4 | L-Alanine [extracellular] + Na+ [extracellular] ⇌ L-Alanine [cytosol] + Na+ [cytosol] | several | - | PA14_19350 or PA14_35460 or PA14_31800 | -
rxn05169: L-threonine transport via ABC system | H2O [cytosol] + ATP [cytosol] + L-Threonine [extracellular] → ADP [cytosol] + Phosphate [cytosol] + H+ [cytosol] + L-Threonine [cytosol] | several | 3.6.3.21 | braC and braD and braE and braF and braG | -
rxn05300: L threonine reversible transport via proton symport | H+ [extracellular] + L-Threonine [extracellular] ⇌ H+ [cytosol] + L-Threonine [cytosol] | several | - | ycjJ and ygjU | -
rxn05152: L-aspartate transport via ABC system | H2O [cytosol] + ATP [cytosol] + L-Aspartate [extracellular] → ADP [cytosol] + Phosphate [cytosol] + L-Aspartate [cytosol] + H+ [cytosol] | several | 3.6.3.21 | gltL and gltK and gltJ and ybeJ | -
rxn05217: L aspartate reversible transport via proton symport | L-Aspartate [extracellular] + H+ [extracellular] ⇌ L-Aspartate [cytosol] + H+ [cytosol] | several | - | gltP | -
rxn05146: L-glutamate transport via ABC system | H2O [cytosol] + ATP [cytosol] + L-Glutamate [extracellular] → ADP [cytosol] + Phosphate [cytosol] + L-Glutamate [cytosol] + H+ [cytosol] | several | 3.6.3.21 | gltL and gltK and gltJ and ybeJ | -
rxn05298: Na+/glutamate symport | L-Glutamate [extracellular] + Na+ [extracellular] ⇌ L-Glutamate [cytosol] + Na+ [cytosol] | several | - | gltS | -
rxn05297: L glutamate transport via proton symport  reversible | L-Glutamate [extracellular] + H+ [extracellular] ⇌ L-Glutamate [cytosol] + H+ [cytosol] | several | - | gltP or gltS | -
rxn05197: Uracil transport in via proton symport | H+ [extracellular] + Uracil [extracellular] ⇌ H+ [cytosol] + Uracil [cytosol] | several | 2.A.40.-.- | ygfU or PA14_26050 or PA14_05790 or codB or PA14_06230 or PA14_46100 or codB or PA14_44800 or uraA or PA14_02070 or yicE or yieG | -
rxn10168: Potassium ABC transporter | H2O [cytosol] + ATP [cytosol] + K+ [extracellular] → ADP [cytosol] + Phosphate [cytosol] + H+ [cytosol] + K+ [cytosol] | several | 3.6.3.12 | kdpA and kdpB and kdpC | -
rxn13886: peptide transport in via ABC transport | H2O [cytosol] + ATP [cytosol] + Peptide [extracellular] → ADP [cytosol] + Phosphate [cytosol] + H+ [cytosol] + Peptide [cytosol] | several | - | PA14_41160 and PA14_41150 and PA14_41140 and PA14_41130 | -
rxn05549: Deoxyribose transport via ABC system | H2O [cytosol] + ATP [cytosol] + Thyminose [extracellular] → ADP [cytosol] + Phosphate [cytosol] + H+ [cytosol] + Thyminose [cytosol] | several | 3.6.3.17 | rbsC and rbsA and rbsB | -
rxn05167: XYLabc | H2O [cytosol] + ATP [cytosol] + Xylose [extracellular] → ADP [cytosol] + Phosphate [cytosol] + H+ [cytosol] + Xylose [cytosol] | several | - | rbsC and rbsA and rbsB | -
rxn05173: ARBabc | H2O [cytosol] + ATP [cytosol] + L-Arabinose [extracellular] ⇌ ADP [cytosol] + Phosphate [cytosol] + H+ [cytosol] + L-Arabinose [cytosol] | several | - | rbsC and rbsA and rbsB | -
rxn05649: DSERt2 | H+ [extracellular] + D-Serine [extracellular] ⇌ H+ [cytosol] + D-Serine [cytosol] | several | 2.A.3.1.- | ycjJ and ygjU | -
rxn05307: L serine reversible transport via proton symport | L-Serine [extracellular] + H+ [extracellular] ⇌ L-Serine [cytosol] + H+ [cytosol] | several | 2.A.42.-.- | ycjJ and ygjU | -
rxn13811: ascorbate transport in via proton symport | L-Ascorbate [extracellular] + H+ [extracellular] ⇌ L-Ascorbate [cytosol] + H+ [cytosol] | several | - | PA14_02070 or PA14_26050 or PA14_06230 or codB or yicE or codB or PA14_05790 or PA14_46100 or uraA or ygfU | -
rxn05171: nitrate transport via ABC system | H2O [cytosol] + ATP [cytosol] + Nitrate [extracellular] → ADP [cytosol] + Phosphate [cytosol] + H+ [cytosol] + Nitrate [cytosol] | several | 3.6.3.26, 7.3.2.e | (atsC and atsB) or (PA14_34770 and PA14_34780 and PA14_34790) or (ssuB and ssuC and ssuA) or (ssuC and ssuB) | -
rxn05627: nitrate transport in via proton symport | H+ [extracellular] + Nitrate [extracellular] ⇌ H+ [cytosol] + Nitrate [cytosol] | several | - | nasA or narK2 or (narK2 and narK1) | -
rxn13853: D-mannitol transport via ABC system | H2O [cytosol] + ATP [cytosol] + D-Mannitol [extracellular] → ADP [cytosol] + Phosphate [cytosol] + H+ [cytosol] + D-Mannitol [cytosol] | several | - | mtlE and mtlF and mtlG and mtlk | -
rxn13849: D-mannose transport via ABC system | H2O [cytosol] + ATP [cytosol] + D-Mannose [extracellular] → ADP [cytosol] + Phosphate [cytosol] + H+ [cytosol] + D-Mannose [cytosol] | several | - | mtlE and mtlF and mtlG and mtlk | -
rxn05608: Maltotriose transport via ABC system | H2O [cytosol] + ATP [cytosol] + Amylotriose [extracellular] → ADP [cytosol] + Phosphate [cytosol] + H+ [cytosol] + Amylotriose [cytosol] | several | 3.6.3.- | mtlG and mtlF and mtlk | -
rJB00222: Sorbitol-ABC transport | H2O [cytosol] + ATP [cytosol] + Sorbitol [extracellular] ⇌ ADP [cytosol] + Phosphate [cytosol] + H+ [cytosol] + Sorbitol [cytosol] | several | - | mtlk and mtlG and mtlF and mtlE | -
rxn05614: L-methionine R-oxide transport via ABC system | H2O [cytosol] + ATP [cytosol] + L-methionine R-oxide [extracellular] → ADP [cytosol] + Phosphate [cytosol] + H+ [cytosol] + L-methionine R-oxide [cytosol] | several | - | metI-1 and metN-1 and metQ-l | -
rxn05613: L-methionine S-oxide transport via ABC system | H2O [cytosol] + ATP [cytosol] + L-Methionine S-oxide [extracellular] → ADP [cytosol] + Phosphate [cytosol] + H+ [cytosol] + L-Methionine S-oxide [cytosol] | several | - | metI-1 and metN-1 and metQ-l | -
rxn05149: Manganese transport via ABC system | H2O [cytosol] + ATP [cytosol] + Mn2+ [extracellular] → ADP [cytosol] + Phosphate [cytosol] + Mn2+ [cytosol] + H+ [cytosol] | several | 3.6.3.35 | PA14_33560 and PA14_33540 and PA14_33550 | -
rxn12549: 4-Hydroxybenzoate transport via proton symport | H+ [extracellular] + 4-Hydroxybenzoate [extracellular] ⇌ H+ [cytosol] + 4-Hydroxybenzoate [cytosol] | several | - | PA14_32660 or pcaK | -
rxn13814: cadmium transport out via antiport | H+ [extracellular] + Cd2+ [cytosol] ⇌ H+ [cytosol] + Cd2+ [extracellular] | several | - | (PA14_31010 and PA14_31030 and PA14_31040) or (czcB and czcC) | -
rxn05517: cadminum transport out via antiport | H+ [extracellular] + K+ [extracellular] + Cd2+ [cytosol] ⇌ H+ [cytosol] + K+ [cytosol] + Cd2+ [extracellular] | several | - | czcD | -
rxn13681: cobalt transport out via antiport | H+ [extracellular] + Co2+ [cytosol] ⇌ H+ [cytosol] + Co2+ [extracellular] | several | - | (PA14_31010 and PA14_31030 and PA14_31040) or (czcB and czcC) | -
rxn10474: COBALTt5 | Co2+ [cytosol] ⇌ Co2+ [extracellular] | several | - | mgtE or czcD or PA14_12300 | -
rxn05187: Vitamin B12 ABC transport | H2O [cytosol] + ATP [cytosol] + Vitamin B12 [extracellular] ⇌ ADP [cytosol] + Phosphate [cytosol] + H+ [cytosol] + Vitamin B12 [cytosol] | several | - | PA14_26400 and PA14_26390 and btuC | -
rxn10174: maltohexaose transport via ABC system | H2O [cytosol] + ATP [cytosol] + Maltohexaose [extracellular] → ADP [cytosol] + Phosphate [cytosol] + H+ [cytosol] + Maltohexaose [cytosol] | several | - | gltK and gltF and gltG | -
rxn05158: Sn-Glycerol 3-phosphate transport via ABC system | H2O [cytosol] + ATP [cytosol] + Glycerol-3-phosphate [extracellular] → ADP [cytosol] + Phosphate [cytosol] + H+ [cytosol] + Glycerol-3-phosphate [cytosol] | several | 3.6.3.20 | gltK and gltF and gltG | -
rxn10165: Glycerol-3-phosphate : phosphate antiporter | Phosphate [cytosol] + Glycerol-3-phosphate [extracellular] ⇌ Phosphate [extracellular] + Glycerol-3-phosphate [cytosol] | several | - | glpT | -
rxn05147: GLCabc | H2O [cytosol] + ATP [cytosol] + D-Glucose [extracellular] → ADP [cytosol] + Phosphate [cytosol] + D-Glucose [cytosol] + H+ [cytosol] | several | 7.5.2.- | gltB and gltF and gltG and gltK | -